lsr (ZFIN:ZDB-GENE-050913-73)
GO-CAM causal activity model. Organism: Danio rerio.

Annotated activities:
- lsr acts causally upstream of or within pancreas development [PMID 18654634]
- lsr has no recorded molecular function [GO_REF:0000015]
- lsr acts causally upstream of or within endoderm development [PMID 18654634]